Reaction: NADH + H+ + O2 + 3-Hydroxybenzoate <-> NAD+ + H2O + 2,5-Dihydroxybenzoate (SABIO-RK)

Klebsiella pneumoniae: 3-hydroxybenzoate 6-monooxygenase (EC 1.14.13.24).
  - H+ + NADH + 3-Hydroxybenzoate + O2 => H2O + NAD+ + 2,5-Dihydroxybenzoate; rate law Michaelis-Menten; pH 7.5, 30 °C; Km(NADH) 7e-05 M, concentration(3-Hydroxybenzoate) 0.002 M
  - O2 + H+ + 3-Hydroxybenzoate + NADH => H2O + 2,5-Dihydroxybenzoate + NAD+; rate law Hill Cooperativity; pH 7.5, 30 °C; S_half(3-Hydroxybenzoate) 0.0004 M, concentration(NADH) 0.00016 M, Hill coefficient(3-Hydroxybenzoate) 2.4
Polaromonas naphthalenivorans: 3-hydroxybenzoate 6-monooxygenase (EC 1.14.13.24), nagX (Q3S4B7). Source: Molecular and biochemical characterization of 3-hydroxybenzoate 6-hydroxylase from Polaromonas naphthalenivorans CJ2 (PMID 17586666).
  - H+ + NADH + O2 + 3-Hydroxybenzoate => NAD+ + 2,5-Dihydroxybenzoate + H2O; rate law Michaelis-Menten; recombinant; pH 8, 30 °C; concentration(3-Hydroxybenzoate) 5e-06 to 0.0002 M, Km(3-Hydroxybenzoate) 6.49e-05 M, concentration(NADH) 0.0002 M
  - O2 + H+ + NADH + 3-Hydroxybenzoate => NAD+ + H2O + 2,5-Dihydroxybenzoate; rate law Michaelis-Menten; recombinant; pH 8, 30 °C; Km(NADH) 0.000493 M, concentration(3-Hydroxybenzoate) 0.0002 M
Pseudomonas alcaligenes: 3-hydroxybenzoate 6-monooxygenase (EC 1.14.13.24), xlnD (Q9F131). Source: Molecular and biochemical characterization of the xlnD-encoded 3-hydroxybenzoate 6-hydroxylase involved in the degradation of 2,5-xylenol via the gentisate pathway in Pseudomonas alcaligenes NCIMB 9867 (PMID 16267294).
  - H+ + NADH + 3-Hydroxybenzoate + O2 => NAD+ + H2O + 2,5-Dihydroxybenzoate; rate law Michaelis-Menten; recombinant; pH 7.4, 23 °C; concentration(3-Hydroxybenzoate) 4e-06 to 0.0016 M, Km(3-Hydroxybenzoate) 7.9e-05 M, concentration(NADH) 0.0005 M
  - 3-Hydroxybenzoate + NADH + O2 + H+ => NAD+ + H2O + 2,5-Dihydroxybenzoate; rate law Michaelis-Menten; recombinant; pH 7.4, 23 °C; concentration(3-Hydroxybenzoate) 0.0005 M, Km(NADH) 0.000112 M